Automatic matches of the figure's words to Homo sapiens gene names (unchecked): NLRP3, TLR4, ACE2, SIRT1, BAX, CAT
Automatic matches of the figure's words to Mus musculus gene names (unchecked): Nlrp3, Tlr4, Ace2, oh, Sirt1, Bax, Cat

Caption: EGCG inhibits oxidative stress, apoptosis, and inflammation by boosting antioxidants and mitochondrial biogenesis via. SIRT1 activation. SIRT1 suppresses the transcription of several cytokine genes by directly regulating the NF‐κB pathway. The SIRT1 activator EGCG inhibits the production of the inflammatory cytokine IL‐1 by inhibiting the NLRP3 inflammasome signaling pathway. The severe COVID‐19 infection leads to enhanced macrophage activity, that release high levels of pro‐inflammatory cytokines resulting in cytokine storm. The EGCG suppresses the hyperinflammation and ROS production by upregulating SIRT1 to inhibit the production of these hyperinflammatory macrophages, inhibit the p38 MAPK pathway, and increase the levels of antioxidant enzymes SOD and CAT by deacetylating PGC1α and FOXO1 in the FOXO1‐induced signaling cascade. EGCG‐mediated SIRT1 activity can suppress the activation of the p53 protein that regulates pro‐apoptotic proteins BAX and PUMA which are induced during DNA damage by ROS. 3CLpro, 3C‐like protease; ACE2 Receptor, angiotensin‐converting enzyme‐2; BAX, Bcl‐2‐associated X protein; CAT, catalase; COX‐2, cyclooxygenase 2; ERK, extracellular signal‐regulated kinase; FOXO, Forkhead box transcription factors; JNK, Jun N‐terminal kinase; IL‐1β, interleukin 1 beta; IL‐6, interleukin 6; iNOS, inducible nitric oxide synthase; MAPK, mitogen‐activated protein kinase; MMP‐9, matrix metallopeptidase 9; NF‐kB, nuclear factor‐kappa‐light‐chain‐enhancer of activated B cells; NLRP3 inflammasome, NLR family pyrin domain containing 3 inflammasome; Nrf2, nuclear factor erythroid 2‐related factor 2; PGC‐1α, peroxisome proliferator‐activated receptor‐gamma coactivator 1 alpha; PUMA, p53 up‐regulated modulator of apoptosis; ROS, reactive oxygen species; SARS‐CoV‐2 Virus, severe acute respiratory syndrome coronavirus 2; SIRT1, sirtuin 1; SOD, superoxide dismutase; TLR4, toll‐like receptor 4; TNF‐α, tumor necrosis factor‐alpha.
Paper: A comprehensive review on modulation of SIRT1 signaling pathways in the immune system of COVID‐19 patients by phytotherapeutic melatonin and epigallocatechin‐3‐gallate. Vineeta Chattree, et al. J Food Biochem. 2022 Jun 3 :e14259. PMC9347991, F2
Pathway figure: Comprehensive review on modulation of SIRT1 signaling pathways in the immune system of COVID‐19 patients by phytotherapeutic melatonin and epigallocatechin‐3‐gallate
